Organism: Pseudomonas aeruginosa PAO1
Location: Cytoplasmic
General function: metabolic process
Specific function: oxidoreductase activity

Gene Ontology:
Function: oxidoreductase activity
Process: metabolic process

Protein: probable short-chain dehydrogenase (PA4098)